Automatic matches of the figure's words to Homo sapiens gene names (unchecked): PPAT, GMPS, ADA, PNP, ADSL, ADO

Caption: De novo, salvage and degradation pathways of purine nucleotides under the regulation of purine-metabolizing enzymes. The de novo pathway converts PRPP to IMP and, ultimately, GMP and AMP that further involve in nucleotide synthesis. The salvage pathway recovers purine bases and purine nucleosides to generate purine nucleotides. The degraded purine base becomes Xan with eventual conversion to UA. Cyan: de novo pathway; red: salvage pathway; yellow: degradation pathway; gradient color: involved in multiple metabolic pathways; arrows: purine metabolic pathways; squares: purine-metabolizing enzymes involved in related pathways. R-5-P: ribose 5-phosphate; PRPP: 5-phosphoribosyl-1-pyrophosphate; Gln: glutamine; THF: Tetrahydrofolate; Asp: aspartate; Hyp: hypoxanthine; Ino: Inosine; IMP: inosine monophosphate; Xan: xanthine; XMP: xanthosine monophosphate; Gua: guanine; GMP: guanosine monophosphate; Ade: adenine; Ado: adenosine; AMP: ado monophosphate; SAMP: succinyl-AMP; UA: uric acid; PPAT: phosphoribosyl pyrophosphate amidotransferase; IMPDH: IMP dehydrogenase; GMPS: GMP synthase; ADSS: adenylosuccinate synthase; ADSL: adenylosuccinate lyase; HPRT: Hyp Gua phosphoribosyltransferase; APRT: Ade phosphoribosyltransferase; ADA: Ado deaminase; AK: adenylate kinase; PNP: purine nucleoside phosphorylase; XO: xanthine oxidase
Paper: Targeting purine metabolism in ovarian cancer. Jingchun Liu, et al. J Ovarian Res. 2022;15:93. PMC9375293, F1
Pathway figure: Targeting purine metabolism in ovarian cancer
